# Ganglioside Ac-O-9-GT1b(d18:0)

SwissLipids class SLM:000758596.
Synonyms: N-acetyl-alpha-neuraminosyl-(2->3)-beta-D-galactosyl-(1->3)-N-acetyl-beta-galactosaminyl-(1->4)-[alpha-N-acetyl-9-O-acetylneuraminosyl-(2->8)-N-acetyl-alpha-neuraminosyl-(2->3)]-beta-D-galactosyl-(1->4)-beta-D-glucosyl-(1<->1')-ceramide(d18:0)(3-)
Parent class: N-acetyl-alpha-neuraminosyl-(2->3)-beta-D-galactosyl-(1->3)-N-acetyl-beta-galactosaminyl-(1->4)-[alpha-N-acetyl-9-O-acetylneuraminosyl-(2->8)-N-acetyl-alpha-neuraminosyl-(2->3)]-beta-D-galactosyl-(1->4)-beta-D-glucosyl-(11')-ceramide(3-)
Formula: C80H131N5O48R
SMILES: [C@@]1(O[C@H]2[C@H]([C@H](O[C@H]([C@@H]2O)O[C@@H]3[C@H](O[C@@H](OC[C@@H]([C@@H](CCCCCCCCCCCCCCC)O)NC(=O)*)[C@@H]([C@H]3O)O)CO)CO)O[C@H]4[C@@H]([C@H]([C@@H](O)[C@H](O4)CO)O[C@@H]5O[C@@H]([C@@H]([C@@H]([C@H]5O)O[C@]6(O[C@]([C@@H]([C@H](C6)O)NC(C)=O)([C@@H]([C@@H](CO)O)O)[H])C([O-])=O)O)CO)NC(C)=O)(O[C@]([C@H](NC(=O)C)[C@H](C1)O)([C@@H]([C@H](O[C@]7(O[C@]([C@@H]([C@H](C7)O)NC(C)=O)([C@@H]([C@@H](COC(=O)C)O)O)[H])C([O-])=O)CO)O)[H])C([O-])=O
ChEBI: CHEBI:142335
Lipid structures in the class: 85